Possible Homo sapiens genes, matched automatically to the figure's text: SRC, MTOR, TF
Possible Mus musculus genes, matched automatically to the figure's text: Apk, Src, Mtor

Caption: ERα:E2 signaling network and crosstalk with growth factor signaling. (A) Schematic view of classic genomic ERα:E2 signaling involving passive diffusion of E2 into cytoplasm and nucleus and activation of ERα signaling. (B) Growth factors activate receptor tyrosine kinases, which activate MAPKs. MAPKs can then phosphorylate and activate ERα either independent of E2 or synergize with E2 for optimal ERα activation. (C) Membrane associated ERα interacts and activates SRC kinase upon ligand binding. SRC kinase then phosphorylates and activates aromatase, which catalyzes conversion of androgens to estrogens within cells and amplify both genomic and nongenomic ERα-E2 signaling. (D) Membrane anchored ERα can also activate various cytoplasmic kinases including PI3K-AKT-mTOR pathway through nongenomic actions and these actions occur rapidly (within five minutes) after encountering the ligand. Activated PI3K-AKT-mTOR can enhance genomic actions of ERα (depicted in Figure 3). (E,F) Activated ERα alters gene expression in the nucleus through either direct binding to estrogen response elements (EREs) in the genome or bind genome by tethering onto other transcription factors (TFs) and their response element (RE).
Paper: Nexus between PI3K/AKT and Estrogen Receptor Signaling in Breast Cancer. Aditi S. Khatpe, et al. Cancers (Basel). 2021 Feb;13(3):369. PMC7864210, F1
Pathway figure: ERA:E2 signaling network and crosstalk with growth factor signaling
